2-(1',2',3',4'-tetrahydroxybutyl)thiazolidine-4-carboxylic acid
Rattus norvegicus, Comparative Toxicogenomics Database, MeSH C070066

Interactions in context:
- 2-(1',2',3',4'-tetrahydroxybutyl)thiazolidine-4-carboxylic acid inhibits the reaction [Chlorodiphenyl (54% Chlorine) results in decreased expression of BCL2 protein] (PMID 35822628)
- 2-(1',2',3',4'-tetrahydroxybutyl)thiazolidine-4-carboxylic acid inhibits the reaction [Chlorodiphenyl (54% Chlorine) results in increased expression of CASP3 protein] (PMID 35822628)
- 2-(1',2',3',4'-tetrahydroxybutyl)thiazolidine-4-carboxylic acid inhibits the reaction [Chlorodiphenyl (54% Chlorine) results in decreased activity of CAT protein] (PMID 35822628)
- 2-(1',2',3',4'-tetrahydroxybutyl)thiazolidine-4-carboxylic acid inhibits the reaction [Chlorodiphenyl (54% Chlorine) results in decreased expression of FSHB protein] (PMID 35822628)
- 2-(1',2',3',4'-tetrahydroxybutyl)thiazolidine-4-carboxylic acid inhibits the reaction [Chlorodiphenyl (54% Chlorine) results in decreased expression of LHB protein] (PMID 35822628)
- 2-(1',2',3',4'-tetrahydroxybutyl)thiazolidine-4-carboxylic acid inhibits the reaction [Chlorodiphenyl (54% Chlorine) results in decreased expression of MTOR protein] (PMID 35822628)
- 2-(1',2',3',4'-tetrahydroxybutyl)thiazolidine-4-carboxylic acid inhibits the reaction [Chlorodiphenyl (54% Chlorine) results in increased expression of TNF protein] (PMID 35822628)
- 2-(1',2',3',4'-tetrahydroxybutyl)thiazolidine-4-carboxylic acid inhibits the reaction [Chlorodiphenyl (54% Chlorine) results in increased expression of TP53 protein] (PMID 35822628)

Effects on cell and tissue processes:
- 2-(1',2',3',4'-tetrahydroxybutyl)thiazolidine-4-carboxylic acid inhibits the reaction [Chlorodiphenyl (54% Chlorine) results in decreased cellular metabolic process], in Epididymis, Spermatozoa (PMID 35822628)
- 2-(1',2',3',4'-tetrahydroxybutyl)thiazolidine-4-carboxylic acid inhibits the reaction [[Chlorodiphenyl (54% Chlorine) results in increased detection of oxidative stress] which results in increased abundance of Malondialdehyde], in Testis (PMID 35822628)
- 2-(1',2',3',4'-tetrahydroxybutyl)thiazolidine-4-carboxylic acid inhibits the reaction [[Chlorodiphenyl (54% Chlorine) results in increased detection of oxidative stress] which results in increased abundance of Nitric Oxide], in Testis (PMID 35822628)
- 2-(1',2',3',4'-tetrahydroxybutyl)thiazolidine-4-carboxylic acid inhibits the reaction [Chlorodiphenyl (54% Chlorine) results in increased DNA catabolic process], in Testis (PMID 35822628)
- 2-(1',2',3',4'-tetrahydroxybutyl)thiazolidine-4-carboxylic acid inhibits the reaction [[Chlorodiphenyl (54% Chlorine) affects glutathione metabolic process] which results in decreased abundance of Glutathione], in Testis (PMID 35822628)
- 2-(1',2',3',4'-tetrahydroxybutyl)thiazolidine-4-carboxylic acid inhibits the reaction [Chlorodiphenyl (54% Chlorine) results in decreased glutathione peroxidase activity], in Testis (PMID 35822628)
- 2-(1',2',3',4'-tetrahydroxybutyl)thiazolidine-4-carboxylic acid inhibits the reaction [Chlorodiphenyl (54% Chlorine) results in decreased spermatogenesis], in Epididymis (PMID 35822628)
- 2-(1',2',3',4'-tetrahydroxybutyl)thiazolidine-4-carboxylic acid inhibits the reaction [Chlorodiphenyl (54% Chlorine) results in decreased sperm motility], in Epididymis, Spermatozoa (PMID 35822628)
- 2-(1',2',3',4'-tetrahydroxybutyl)thiazolidine-4-carboxylic acid inhibits the reaction [Chlorodiphenyl (54% Chlorine) results in decreased superoxide dismutase activity], in Testis (PMID 35822628)
- 2-(1',2',3',4'-tetrahydroxybutyl)thiazolidine-4-carboxylic acid inhibits the reaction [[Chlorodiphenyl (54% Chlorine) affects testosterone biosynthetic process] which results in decreased abundance of Testosterone], in Serum (PMID 35822628)
